Relations of Homo sapiens H3C12 in PhosphoSitePlus, through Pathway Commons

H3C12 has its phosphorylation controlled by AKT1 [PMID 19363025, 20860994, 22158034, 23186163, 24719451, 25553095 and 3 more]; AKT2 [PMID 6281254, 10856237, 10911985, 10949293, 11314006, 11441012 and 188 more]; AURKA [PMID 6281254, 10856237, 10911985, 10949293, 11314006, 11784863 and 165 more]; AURKB [PMID 6281254, 10856237, 10911985, 10949293, 11314006, 11441012 and 191 more]; AURKC [PMID 6281254, 10856237, 10911985, 10949293, 11314006, 11784863 and 165 more]; CDK8 [PMID 6281254, 10856237, 10911985, 10949293, 11314006, 11784863 and 165 more]; CHEK1 [PMID 18066052, 18243098, 19407812, 20860994, 20948546, 21357687 and 11 more]; CHUK [PMID 6281254, 10856237, 10911985, 10949293, 11314006, 11784863 and 165 more]; HASPIN [PMID 15681610, 15846065, 17084365, 17644761, 17938195, 18617507 and 14 more]; IGF1R [PMID 19783980, 21156283, 21253578, 23312004, 25553095, 26175159 and 3 more]; JAK1 [PMID 19783980, 21156283, 21253578, 23312004, 25553095, 26175159 and 3 more]; JAK2 [PMID 19783980, 21156283, 21253578, 23312004, 25553095, 26175159 and 3 more]; MAP3K20 [PMID 11441012, 12082625, 12686604, 15010460, 15681610, 15684425 and 37 more]; PAK1 [PMID 6281254, 10856237, 10911985, 10949293, 11314006, 11784863 and 165 more]; PBK [PMID 6281254, 10856237, 10911985, 10949293, 11314006, 11784863 and 165 more]; PIM1 [PMID 6281254, 10856237, 10911985, 10949293, 11314006, 11784863 and 165 more]; PKM [PMID 18066052, 18243098, 19407812, 20860994, 20948546, 21357687 and 11 more]; PKN1 [PMID 18066052, 18243098, 19407812, 20860994, 20948546, 21357687 and 11 more]; PRKCA [PMID 20190764, 20228790, 25482560, 25553095, 28784805]; PRKCB [PMID 20190764, 20228790, 25482560, 25553095, 28784805]; PRKCD [PMID 19363025, 20860994, 22158034, 23186163, 24719451, 25553095 and 3 more]; PRKCQ [PMID 6281254, 10856237, 10911985, 10949293, 11314006, 11784863 and 165 more]; ROCK1 [PMID 6281254, 10856237, 10911985, 10949293, 11314006, 11441012 and 183 more]; RPS6KA3 [PMID 6281254, 10856237, 10911985, 10949293, 11314006, 11784863 and 165 more]; RPS6KA4 [PMID 11441012, 12082625, 12686604, 15010460, 15681610, 15684425 and 37 more].
H3C12 has its phosphorylation controlled by RPS6KA5 [PMID 6281254, 10856237, 10911985, 10949293, 11314006, 11441012 and 183 more]; TGM2 [PMID 6281254, 10856237, 10911985, 10949293, 11314006, 11441012 and 183 more]; TLK1 [PMID 6281254, 10856237, 10911985, 10949293, 11314006, 11784863 and 165 more]; TRPM6 [PMID 15681610, 15846065, 17084365, 17644761, 17938195, 18617507 and 16 more]; VRK1 [PMID 6281254, 10856237, 10911985, 10949293, 11314006, 11784863 and 173 more].
H3C12 has its state changed by PKN1 [PMID 16079795, 16603238, 18066052, 18243098, 19407812, 20860994 and 13 more].